3-benzyl-3,6-dihydroxy-6-(hydroxymethyl)-DKP (cpd35461) in ModelSEED biochemistry

formula C12H14N2O5, charge 0, mass 266.253; SMILES O=C1N[C@@](O)(Cc2ccccc2)C(=O)N[C@@]1(O)CO; InChIKey PXYPZMRMTKVYSM-VXGBXAGGSA-N

Synonyms: 3-benzyl-3,6-dihydroxy-6-(hydroxymethyl)-diketopiperazine; 3-benzyl-3,6-dihydroxy-6-(hydroxymethyl)piperazine-2,5-dione

MetaCyc CPD-17045

Formed in:
- 2 O2 + 2 Reduced flavin + 3-benzyl-6-(hydroxymethyl)-DKP <=> 2 H2O + 2 H+ + 2 Flavin + 3-benzyl-3,6-dihydroxy-6-(hydroxymethyl)-DKP (rxn47495)
Consumed in:
- 2 GSH + 3-benzyl-3,6-dihydroxy-6-(hydroxymethyl)-DKP <=> 2 H2O + 3-benzyl-3,6 -bis(glutathione)- 6-(hydroxymethyl)-DKP (rxn46149)